Adenosine Triphosphate (part 8 of 8)
Homo sapiens, Comparative Toxicogenomics Database, MeSH D000255

- Resveratrol promotes the reaction [[Lipopolysaccharides co-treated with Adenosine Triphosphate] affects positive regulation of interleukin-1 beta production], in Macrophages, Cell Line (PMID 24149798)
- [lipopolysaccharide, Escherichia coli O111 B4 co-treated with Adenosine Triphosphate] results in increased positive regulation of macrophage activation, in THP-1 Cells (PMID 32721574)
- [[lipopolysaccharide, Escherichia coli O111 B4 co-treated with Adenosine Triphosphate] results in increased positive regulation of macrophage activation] which results in increased secretion of Biological Factors, in THP-1 Cells (PMID 32721574)
- Adenosine Triphosphate inhibits the reaction [Rotenone results in decreased positive regulation of mitochondrial membrane potential], in Mammary Glands, Human, Cell Line, Tumor (PMID 27554043)
- [Adenosine Triphosphate co-treated with Lipopolysaccharides] affects positive regulation of NIK/NF-kappaB signaling, in Macrophages, Cell Line (PMID 24149798)
- Resveratrol promotes the reaction [[Adenosine Triphosphate co-treated with Lipopolysaccharides] affects positive regulation of NIK/NF-kappaB signaling], in Macrophages, Cell Line (PMID 24149798)
- Adenosine Triphosphate results in increased positive regulation of NLRP3 inflammasome complex assembly, in THP-1 Cells (PMID 29960001)
- Apigenin inhibits the reaction [Adenosine Triphosphate results in increased positive regulation of NLRP3 inflammasome complex assembly], in THP-1 Cells (PMID 29960001)
- Calcitriol inhibits the reaction [[[Lipopolysaccharides co-treated with Adenosine Triphosphate] results in increased positive regulation of NLRP3 inflammasome complex assembly] which results in increased expression of IL17A protein], in CD4-Positive T-Lymphocytes (PMID 25458313)
- Calcitriol inhibits the reaction [[[Lipopolysaccharides co-treated with Adenosine Triphosphate] results in increased positive regulation of NLRP3 inflammasome complex assembly] which results in increased T-helper 17 cell lineage commitment], in CD4-Positive T-Lymphocytes (PMID 25458313)
- Calcitriol promotes the reaction [[[Lipopolysaccharides co-treated with Adenosine Triphosphate] results in increased positive regulation of NLRP3 inflammasome complex assembly] which results in decreased expression of IL10 protein], in CD4-Positive T-Lymphocytes (PMID 25458313)
- [Lipopolysaccharides co-treated with Adenosine Triphosphate] results in increased positive regulation of NLRP3 inflammasome complex assembly, in Leukocytes, Mononuclear (PMID 25458313)
- [[Lipopolysaccharides co-treated with Adenosine Triphosphate] results in increased positive regulation of NLRP3 inflammasome complex assembly] which results in decreased expression of IL10 protein, in CD4-Positive T-Lymphocytes (PMID 25458313)
- [[Lipopolysaccharides co-treated with Adenosine Triphosphate] results in increased positive regulation of NLRP3 inflammasome complex assembly] which results in increased expression of IL17A protein, in CD4-Positive T-Lymphocytes (PMID 25458313)
- [[Lipopolysaccharides co-treated with Adenosine Triphosphate] results in increased positive regulation of NLRP3 inflammasome complex assembly] which results in increased T-helper 17 cell lineage commitment, in CD4-Positive T-Lymphocytes (PMID 25458313)
- [MIR181A2 affects positive regulation of NLRP3 inflammasome complex assembly] inhibits the reaction [[Cadmium co-treated with Adenosine Triphosphate] results in increased expression of and results in increased secretion of IL1B protein], in THP-1 Cells, Macrophages (PMID 31463135)
- [Lead results in decreased abundance of Adenosine Triphosphate] which results in decreased positive regulation of phospholipid translocation, in Erythrocytes (PMID 21482638)
- [Adenosine Triphosphate co-treated with Lipopolysaccharides] affects positive regulation of prostaglandin biosynthetic process, in Macrophages, Cell Line (PMID 24149798)
- Resveratrol inhibits the reaction [[Adenosine Triphosphate co-treated with Lipopolysaccharides] affects positive regulation of prostaglandin biosynthetic process], in Macrophages, Cell Line (PMID 24149798)
- [Adenosine Triphosphate co-treated with Lipopolysaccharides] affects positive regulation of reactive oxygen species biosynthetic process, in Macrophages, Cell Line (PMID 24149798)
- [Lipopolysaccharides co-treated with Adenosine Triphosphate] results in increased positive regulation of reactive oxygen species biosynthetic process, in Macrophages (PMID 26431797)
- MitoTEMPO inhibits the reaction [[Tetradecanoylphorbol Acetate co-treated with Adenosine Triphosphate] results in increased positive regulation of reactive oxygen species biosynthetic process], in Monocytes, Cell Line, Tumor (PMID 24158569)
- Resveratrol inhibits the reaction [[Adenosine Triphosphate co-treated with Lipopolysaccharides] affects positive regulation of reactive oxygen species biosynthetic process], in Macrophages, Cell Line (PMID 24149798)
- [Tetradecanoylphorbol Acetate co-treated with Adenosine Triphosphate] results in increased positive regulation of reactive oxygen species biosynthetic process, in Monocytes, Cell Line, Tumor (PMID 24158569)
- Adenosine Triphosphate promotes the reaction [Cesium-137 results in increased positive regulation of response to DNA damage stimulus], in Bronchi, Epithelial Cells, Cell Line, Transformed, Chromosomes (PMID 32941855)
- Adenosine Triphosphate promotes the reaction [Cesium-137 results in increased positive regulation of response to DNA damage stimulus], in A549 Cells, Chromosomes (PMID 32941855)
- Adenosine Triphosphate promotes the reaction [[Cesium-137 results in increased positive regulation of response to DNA damage stimulus] which results in increased expression of and affects the localization of H2AX protein modified form], in Bronchi, Epithelial Cells, Cell Line, Transformed, Chromosomes (PMID 32941855)
- Adenosine Triphosphate promotes the reaction [[Cesium-137 results in increased positive regulation of response to DNA damage stimulus] which results in increased expression of and affects the localization of H2AX protein modified form], in A549 Cells, Chromosomes (PMID 32941855)
- Adenosine Triphosphate promotes the reaction [[Cesium-137 results in increased positive regulation of response to DNA damage stimulus] which results in increased expression of and affects the localization of TP53BP1 protein], in Bronchi, Epithelial Cells, Cell Line, Transformed, Chromosomes (PMID 32941855)
- Adenosine Triphosphate promotes the reaction [[Cesium-137 results in increased positive regulation of response to DNA damage stimulus] which results in increased expression of and affects the localization of TP53BP1 protein], in A549 Cells, Chromosomes (PMID 32941855)
- Adenosine Triphosphate promotes the reaction [[Cesium-137 results in increased positive regulation of response to DNA damage stimulus] which results in increased phosphorylation of MAPK1 protein], in Bronchi, Epithelial Cells, Cell Line, Transformed (PMID 32941855)
- Adenosine Triphosphate promotes the reaction [[Cesium-137 results in increased positive regulation of response to DNA damage stimulus] which results in increased phosphorylation of MAPK3 protein], in Bronchi, Epithelial Cells, Cell Line, Transformed (PMID 32941855)
- [1,2-bis(2-aminophenoxy)ethane N,N,N',N'-tetraacetic acid acetoxymethyl ester results in decreased positive regulation of secretion by cell] which results in decreased secretion of Adenosine Triphosphate, in Hepatocytes, Cells, Cultured (PMID 10952234)
- Adenosine Triphosphate results in increased positive regulation of sequestering of calcium ion, in Blood Platelets, Intracellular Membranes (PMID 7673132)
- [Lipopolysaccharides co-treated with Adenosine Triphosphate] results in increased positive regulation of wound healing, in Breast, Cell Line, Tumor (PMID 36847822)
- ubiquinone-O inhibits the reaction [[Lipopolysaccharides co-treated with Adenosine Triphosphate] results in increased positive regulation of wound healing], in Breast, Cell Line, Tumor (PMID 36847822)
- [Adenosine Triphosphate co-treated with Magnesium Chloride] results in increased protein autophosphorylation, in Cell-Free System (PMID 33617879)
- [[Adenosine Triphosphate co-treated with Magnesium Chloride] results in increased protein autophosphorylation] which results in increased phosphorylation of HCK protein, in Cell-Free System (PMID 33617879)
- [[Adenosine Triphosphate co-treated with Magnesium Chloride] results in increased protein autophosphorylation] which results in increased phosphorylation of SRC protein, in Cell-Free System (PMID 33617879)
- [Lipopolysaccharides co-treated with Adenosine Triphosphate] affects protein import into nucleus, in THP-1 Cells, Macrophages (PMID 34217685)
- [[Lipopolysaccharides co-treated with Adenosine Triphosphate] affects protein import into nucleus] which results in increased import of NFE2L2 protein, in THP-1 Cells, Macrophages (PMID 34217685)
- [[Lipopolysaccharides co-treated with Adenosine Triphosphate] affects protein import into nucleus] which results in increased import of RELA protein, in THP-1 Cells, Macrophages (PMID 34217685)
- Luteolin promotes the reaction [[[Lipopolysaccharides co-treated with Adenosine Triphosphate] affects protein import into nucleus] which results in increased import of NFE2L2 protein], in THP-1 Cells, Macrophages (PMID 34217685)
- Luteolin promotes the reaction [[[Lipopolysaccharides co-treated with Adenosine Triphosphate] affects protein import into nucleus] which results in increased import of RELA protein], in THP-1 Cells, Macrophages (PMID 34217685)
- Adenosine Triphosphate inhibits the reaction [Raloxifene Hydrochloride results in increased protein lipidation], in MCF-7 Cells (PMID 25537862)
- Adenosine Triphosphate results in increased pseudopodium assembly, in MCF-7 Cells, Pseudopodia (PMID 29733962)
- Niclosamide inhibits the reaction [Adenosine Triphosphate results in increased pseudopodium assembly], in MCF-7 Cells, Pseudopodia (PMID 29733962)
- [Disulfiram co-treated with Glycyrrhizic Acid] inhibits the reaction [[Lipopolysaccharides co-treated with Adenosine Triphosphate] results in increased pyroptosis], in Chondrocytes, Cell Line (PMID 33579316)
- Disulfiram inhibits the reaction [[Lipopolysaccharides co-treated with Adenosine Triphosphate] results in increased pyroptosis], in Kidney Tubules, Proximal, Cell Line (PMID 33851234)
- [Lipopolysaccharides co-treated with Adenosine Triphosphate] results in increased pyroptosis, in Nasopharynx, Cell Line, Tumor (PMID 31993881)
- [Lipopolysaccharides co-treated with Adenosine Triphosphate] results in increased pyroptosis, in Kidney Tubules, Proximal, Cell Line (PMID 33851234)
- [Lipopolysaccharides co-treated with Adenosine Triphosphate] results in increased pyroptosis, in Chondrocytes, Cell Line (PMID 33579316)
- 2-aminoethoxydiphenyl borate inhibits the reaction [[[Adenosine Triphosphate co-treated with [sodium arsenite results in increased abundance of arsenite]] affects reactive oxygen species metabolic process] which results in increased abundance of Reactive Oxygen Species], in HeLa Cells, Mitochondria (PMID 34453993)
- 2-aminoethoxydiphenyl borate inhibits the reaction [[[Adenosine Triphosphate co-treated with [sodium arsenite results in increased abundance of arsenite]] affects reactive oxygen species metabolic process] which results in increased abundance of Reactive Oxygen Species], in U937 Cells, Mitochondria (PMID 34453993)
- [Adenosine Triphosphate co-treated with [sodium arsenite results in increased abundance of arsenite]] affects reactive oxygen species metabolic process, in HeLa Cells, Mitochondria (PMID 34453993)
- [Adenosine Triphosphate co-treated with [sodium arsenite results in increased abundance of arsenite]] affects reactive oxygen species metabolic process, in U937 Cells, Mitochondria (PMID 34453993)
- [[Adenosine Triphosphate co-treated with [sodium arsenite results in increased abundance of arsenite]] affects reactive oxygen species metabolic process] which results in increased abundance of Reactive Oxygen Species, in HeLa Cells, Mitochondria (PMID 34453993)
- [[Adenosine Triphosphate co-treated with [sodium arsenite results in increased abundance of arsenite]] affects reactive oxygen species metabolic process] which results in increased abundance of Reactive Oxygen Species, in U937 Cells, Mitochondria (PMID 34453993)
- fraxinellone inhibits the reaction [[Lipopolysaccharides co-treated with Adenosine Triphosphate] results in increased reactive oxygen species metabolic process], in Macrophages, Cell Line, Tumor (PMID 25448682)
- [Lipopolysaccharides co-treated with Adenosine Triphosphate] affects reactive oxygen species metabolic process, in THP-1 Cells, Macrophages, Intracellular Space (PMID 34217685)
- [Lipopolysaccharides co-treated with Adenosine Triphosphate] affects reactive oxygen species metabolic process, in THP-1 Cells, Macrophages, Mitochondria (PMID 34217685)
- [[Lipopolysaccharides co-treated with Adenosine Triphosphate] affects reactive oxygen species metabolic process] which results in increased abundance of Reactive Oxygen Species, in THP-1 Cells, Macrophages, Intracellular Space (PMID 34217685)
- [[Lipopolysaccharides co-treated with Adenosine Triphosphate] affects reactive oxygen species metabolic process] which results in increased abundance of Reactive Oxygen Species, in THP-1 Cells, Macrophages, Mitochondria (PMID 34217685)
- [[Lipopolysaccharides co-treated with Adenosine Triphosphate] affects reactive oxygen species metabolic process] which results in increased abundance of Reactive Oxygen Species, in Kidney, Cell Line (PMID 38135199)
- [Lipopolysaccharides co-treated with Adenosine Triphosphate] results in increased reactive oxygen species metabolic process, in Macrophages, Cell Line, Tumor (PMID 25448682)
- Luteolin inhibits the reaction [[[Lipopolysaccharides co-treated with Adenosine Triphosphate] affects reactive oxygen species metabolic process] which results in increased abundance of Reactive Oxygen Species], in THP-1 Cells, Macrophages, Intracellular Space (PMID 34217685)
- Luteolin inhibits the reaction [[[Lipopolysaccharides co-treated with Adenosine Triphosphate] affects reactive oxygen species metabolic process] which results in increased abundance of Reactive Oxygen Species], in THP-1 Cells, Macrophages, Mitochondria (PMID 34217685)
- malvidin inhibits the reaction [[[Lipopolysaccharides co-treated with Adenosine Triphosphate] affects reactive oxygen species metabolic process] which results in increased abundance of Reactive Oxygen Species], in Kidney, Cell Line (PMID 38135199)
- Ru 360 inhibits the reaction [[[Adenosine Triphosphate co-treated with [sodium arsenite results in increased abundance of arsenite]] affects reactive oxygen species metabolic process] which results in increased abundance of Reactive Oxygen Species], in HeLa Cells, Mitochondria (PMID 34453993)
- Ru 360 inhibits the reaction [[[Adenosine Triphosphate co-treated with [sodium arsenite results in increased abundance of arsenite]] affects reactive oxygen species metabolic process] which results in increased abundance of Reactive Oxygen Species], in U937 Cells, Mitochondria (PMID 34453993)
- [2,7-dihydroxynaphthalene affects regulation of ATP metabolic process] which results in decreased abundance of Adenosine Triphosphate, in Induced Pluripotent Stem Cells, Myocytes, Cardiac, Cells, Cultured (PMID 28940058)
- 2-Hydroxypropyl-beta-cyclodextrin inhibits the reaction [[Phenylpropanolamine affects regulation of ATP metabolic process] which results in decreased abundance of Adenosine Triphosphate], in Neural Stem Cells, Cell Line, Tumor (PMID 27756839)
- [3,3'-dipropyl-2,2'-thiadicarbocyanine affects regulation of ATP metabolic process] which results in decreased abundance of Adenosine Triphosphate, in Hep G2 Cells (PMID 27510327)
- [3-beta-(2-(diethylamino)ethoxy)androst-5-en-17-one affects regulation of ATP metabolic process] which results in decreased abundance of Adenosine Triphosphate, in Neural Stem Cells, Cell Line, Tumor (PMID 27756839)
- [Acetaminophen affects regulation of ATP metabolic process] which results in increased abundance of Adenosine Triphosphate, in Hep G2 Cells (PMID 25746382)
- Acetylcysteine inhibits the reaction [[[Arsenic Trioxide co-treated with Ascorbic Acid co-treated with Disulfiram] results in increased regulation of ATP metabolic process] which results in decreased abundance of Adenosine Triphosphate], in Pancreas, Cell Line, Tumor (PMID 24126434)
- [acipimox affects regulation of ATP metabolic process] which results in increased abundance of Adenosine Triphosphate, in Muscle, Skeletal (PMID 25352640)
- [[Arsenic Trioxide co-treated with Ascorbic Acid co-treated with Disulfiram] results in increased regulation of ATP metabolic process] which results in decreased abundance of Adenosine Triphosphate, in Pancreas, Cell Line, Tumor (PMID 24126434)
- [Atrazine results in increased regulation of ATP metabolic process] which results in decreased abundance of Adenosine Triphosphate, in Hep G2 Cells (PMID 27114639)
- [Basic Red 51 affects regulation of ATP metabolic process] which results in decreased abundance of Adenosine Triphosphate, in Induced Pluripotent Stem Cells, Myocytes, Cardiac, Cells, Cultured (PMID 28940058)
- [Bosentan affects regulation of ATP metabolic process] which results in increased abundance of Adenosine Triphosphate, in Hep G2 Cells (PMID 25746382)
- [Diclofenac affects regulation of ATP metabolic process] which results in increased abundance of Adenosine Triphosphate, in Hep G2 Cells (PMID 25746382)
- [Diclofenac results in decreased regulation of ATP metabolic process] which results in decreased abundance of Adenosine Triphosphate, in Jejunum (PMID 24770551)
- [entacapone affects regulation of ATP metabolic process] which results in increased abundance of Adenosine Triphosphate, in Hep G2 Cells (PMID 25746382)
- [kojic acid affects regulation of ATP metabolic process] which results in decreased abundance of Adenosine Triphosphate, in Induced Pluripotent Stem Cells, Myocytes, Cardiac, Cells, Cultured (PMID 28940058)
- [Lapatinib affects regulation of ATP metabolic process] which results in decreased abundance of Adenosine Triphosphate, in Hepatocytes (PMID 37788138)
- [Lapatinib affects regulation of ATP metabolic process] which results in decreased abundance of Adenosine Triphosphate, in Hep G2 Cells (PMID 37788138)
- [Metformin affects regulation of ATP metabolic process] which results in increased abundance of Adenosine Triphosphate, in Hep G2 Cells (PMID 25746382)
- N-(4-(N-(3-methoxypyrazin-2-yl)sulfamoyl)phenyl)-3-(5-nitrothiophene-2-yl)acrylamide inhibits the reaction [[Phenylpropanolamine affects regulation of ATP metabolic process] which results in decreased abundance of Adenosine Triphosphate], in Neural Stem Cells, Cell Line, Tumor (PMID 27756839)
- necrostatin-1 analog inhibits the reaction [[3-beta-(2-(diethylamino)ethoxy)androst-5-en-17-one affects regulation of ATP metabolic process] which results in decreased abundance of Adenosine Triphosphate], in Neural Stem Cells, Cell Line, Tumor (PMID 27756839)
- necrostatin-1 analog inhibits the reaction [[Phenylpropanolamine affects regulation of ATP metabolic process] which results in decreased abundance of Adenosine Triphosphate], in Neural Stem Cells, Cell Line, Tumor (PMID 27756839)
- [Paclitaxel results in increased regulation of ATP metabolic process] which results in decreased abundance of Adenosine Triphosphate, in Hematopoietic Stem Cells, Cells, Cultured (PMID 24126434)
- [Phenylpropanolamine affects regulation of ATP metabolic process] which results in decreased abundance of Adenosine Triphosphate, in Neural Stem Cells, Cell Line, Tumor (PMID 27756839)
- [Pioglitazone affects regulation of ATP metabolic process] which results in increased abundance of Adenosine Triphosphate, in Hep G2 Cells (PMID 25746382)
- [Rotenone affects regulation of ATP metabolic process] which results in decreased abundance of Adenosine Triphosphate, in Hep G2 Cells (PMID 27510327)
- SREBF2 protein promotes the reaction [[Phenylpropanolamine affects regulation of ATP metabolic process] which results in decreased abundance of Adenosine Triphosphate], in Neural Stem Cells, Cell Line, Tumor (PMID 27756839)
- [Tolcapone affects regulation of ATP metabolic process] which results in decreased abundance of Adenosine Triphosphate, in Hepatocytes, Cell Line, Tumor (PMID 28526448)
- [triclocarban affects regulation of ATP metabolic process] which results in decreased abundance of Adenosine Triphosphate, in Induced Pluripotent Stem Cells, Myocytes, Cardiac, Cells, Cultured (PMID 28940058)
- [ximelagatran affects regulation of ATP metabolic process] which results in increased abundance of Adenosine Triphosphate, in Hep G2 Cells (PMID 25746382)
- [Lipopolysaccharides co-treated with Adenosine Triphosphate] affects regulation of mitochondrial membrane potential, in THP-1 Cells, Macrophages, Mitochondria (PMID 34217685)
- [Lipopolysaccharides co-treated with Adenosine Triphosphate] affects regulation of mitochondrial membrane potential, in Kidney, Cell Line (PMID 38135199)
- Luteolin inhibits the reaction [[Lipopolysaccharides co-treated with Adenosine Triphosphate] affects regulation of mitochondrial membrane potential], in THP-1 Cells, Macrophages, Mitochondria (PMID 34217685)
- malvidin inhibits the reaction [[Lipopolysaccharides co-treated with Adenosine Triphosphate] affects regulation of mitochondrial membrane potential], in Kidney, Cell Line (PMID 38135199)
- [Adenosine Triphosphate co-treated with Lipopolysaccharides] affects regulation of p38MAPK cascade, in Macrophages, Cell Line (PMID 24149798)
- Resveratrol inhibits the reaction [[Adenosine Triphosphate co-treated with Lipopolysaccharides] affects regulation of p38MAPK cascade], in Macrophages, Cell Line (PMID 24149798)
- [Camptothecin affects regulation of purine nucleotide metabolic process] which results in decreased abundance of Adenosine Triphosphate, in HL-60 Cells (PMID 9727944)
- [Ceramides affects regulation of purine nucleotide metabolic process] which results in decreased abundance of Adenosine Triphosphate, in HL-60 Cells (PMID 9727944)
- [chelerythrine affects regulation of purine nucleotide metabolic process] which results in decreased abundance of Adenosine Triphosphate, in HL-60 Cells (PMID 9727944)
- [Dimethyl Sulfoxide affects regulation of purine nucleotide metabolic process] which results in decreased abundance of Adenosine Triphosphate, in HL-60 Cells (PMID 9727944)
- Niacinamide inhibits the reaction [[Camptothecin affects regulation of purine nucleotide metabolic process] which results in decreased abundance of Adenosine Triphosphate], in HL-60 Cells (PMID 9727944)
- Adenosine Triphosphate deficiency affects regulation of voltage-gated chloride channel activity, in HEK293 Cells (PMID 33512997)
- [Adenosine Triphosphate deficiency affects regulation of voltage-gated chloride channel activity] which results in decreased export of Chlorides, in HEK293 Cells (PMID 33512997)
- [Adenosine Triphosphate deficiency affects regulation of voltage-gated chloride channel activity] which results in decreased voltage-gated channel activity, in HEK293 Cells (PMID 33512997)
- Adenosine Triphosphate deficiency inhibits the reaction [[azaspiracid affects regulation of voltage-gated chloride channel activity] which results in increased export of Chlorides], in HEK293 Cells (PMID 33512997)
- Adenosine Triphosphate deficiency inhibits the reaction [[azaspiracid affects regulation of voltage-gated chloride channel activity] which results in increased voltage-gated channel activity], in HEK293 Cells (PMID 33512997)
- [Deoxyglucose co-treated with Rotenone] promotes the reaction [[Adenosine Triphosphate deficiency affects regulation of voltage-gated chloride channel activity] which results in decreased export of Chlorides], in HEK293 Cells (PMID 33512997)
- [Deoxyglucose co-treated with Rotenone] promotes the reaction [[Adenosine Triphosphate deficiency affects regulation of voltage-gated chloride channel activity] which results in decreased voltage-gated channel activity], in HEK293 Cells (PMID 33512997)
- [Deoxyglucose co-treated with Rotenone] promotes the reaction [Adenosine Triphosphate deficiency inhibits the reaction [[azaspiracid affects regulation of voltage-gated chloride channel activity] which results in increased export of Chlorides]], in HEK293 Cells (PMID 33512997)
- [Deoxyglucose co-treated with Rotenone] promotes the reaction [Adenosine Triphosphate deficiency inhibits the reaction [[azaspiracid affects regulation of voltage-gated chloride channel activity] which results in increased voltage-gated channel activity]], in HEK293 Cells (PMID 33512997)
- Adenosine Triphosphate results in decreased voltage-gated chloride channel activity, in Nasopharynx, Cell Line, Tumor (PMID 21792908)
- Adenosine Triphosphate results in increased voltage-gated chloride channel activity, in Nasopharynx, Cell Line, Tumor (PMID 21792908)
- Adenosine Triphosphate results in increased wound healing, spreading of cells, in MCF-7 Cells (PMID 29733962)
- [Lipopolysaccharides co-treated with Adenosine Triphosphate] promotes the reaction [Nicotine results in increased wound healing, spreading of cells], in Lung, Cell Line, Tumor (PMID 35131329)
- [Lipopolysaccharides co-treated with Adenosine Triphosphate] promotes the reaction [Nicotine results in increased wound healing, spreading of cells], in A549 Cells (PMID 35131329)
- [Lipopolysaccharides co-treated with Adenosine Triphosphate] results in increased wound healing, spreading of cells, in Lung, Cell Line, Tumor (PMID 35131329)
- [Lipopolysaccharides co-treated with Adenosine Triphosphate] results in increased wound healing, spreading of cells, in A549 Cells (PMID 35131329)
- Niclosamide inhibits the reaction [Adenosine Triphosphate results in increased wound healing, spreading of cells], in MCF-7 Cells (PMID 29733962)
- Nicotine promotes the reaction [[Lipopolysaccharides co-treated with Adenosine Triphosphate] results in increased wound healing, spreading of cells], in Lung, Cell Line, Tumor (PMID 35131329)
- Nicotine promotes the reaction [[Lipopolysaccharides co-treated with Adenosine Triphosphate] results in increased wound healing, spreading of cells], in A549 Cells (PMID 35131329)
- S100A4 protein affects the reaction [Adenosine Triphosphate results in increased wound healing, spreading of cells], in MCF-7 Cells (PMID 29733962)
